TEX44 (Homo sapiens): relations recorded in Comparative Toxicogenomics Database

TEX44 is affected by Resveratrol [PMID 23557933]; atrazine [PMID 22378314]; benzo[a]pyrene [PMID 27901495]; bis(2-ethylhexyl) phthalate [PMID 31163220]; bisphenol A [PMID 31601247]; valproic acid [PMID 29154799].